Reaction: NAD+ + N-alpha-(benzyloxycarbonyl)-N-omega-(D,L-1,2-dithiolane-3-pentanoyl)-L-lysine <-> NADH + H+ + Oxidized N-alpha-(benzyloxycarbonyl)-N-omega-(D,L-1,2-dithiolane-3-pentanoyl)-L-lysine (SABIO-RK)

Pisum sativum: dihydrolipoyl dehydrogenase (EC 1.8.1.4), LPD (P31023). Source: Interaction between the lipoamide-containing H-protein and the lipoamide dehydrogenase (L-protein) of the glycine decarboxylase multienzyme system. 1. Biochemical studies (PMID 10806385).
  - NAD+ + N-alpha-(benzyloxycarbonyl)-N-omega-(D,L-1,2-dithiolane-3-pentanoyl)-L-lysine => H+ + NADH + Oxidized N-alpha-(benzyloxycarbonyl)-N-omega-(D,L-1,2-dithiolane-3-pentanoyl)-L-lysine; tissue leaf; rate law Michaelis-Menten; pH 7.5, 30 °C; concentration(unknown compound) 1e-08 M, concentration(NAD+) 0.003 M, kcat/Km(N-alpha-(benzyloxycarbonyl)-N-omega-(D,L-1,2-dithiolane-3-pentanoyl)-L-lysine) 3.5e+06 ± 1.3e+05 M^-1 s^-1, kcat 300 ± 25 s^-1, Km(N-alpha-(benzyloxycarbonyl)-N-omega-(D,L-1,2-dithiolane-3-pentanoyl)-L-lysine) 0.00017 ± 1e-05 M, Vmax 1.5e-09 ± 1.167e-10 mol/s, concentration(N-alpha-(benzyloxycarbonyl)-N-omega-(D,L-1,2-dithiolane-3-pentanoyl)-L-lysine) 2e-09 to 3e-08 M